Pathway figure: F igure  6.—
Paper: Proteasomal Regulation of the Proliferation vs. Meiotic Entry Decision in the Caenorhabditis elegans Germ Line. Lindsay D. MacDonald, et al. Genetics. 2008 Oct;180(2):905-920. PMC2567390, F6
Text mining of the figure suggests these Homo sapiens genes: NOTCH3, NOTCH1, NOTCH2, NOTCH4

Caption: Model of proteasome activity in regulating the proliferation vs. meiotic entry decision. In this model, proliferative cells in the mitotic zone (green) have active GLP-1/Notch signaling. This signaling inhibits the activity of GLD-1 by limiting its expression in the distal end (), which allows for specific mRNAs to be translated and produce proteins necessary for proliferation (blue). As part of one model, an unknown factor (X) may also inhibit GLD-1 activity in a manner independent of GLP-1/Notch signaling (see discussion). As cells move proximally, GLP-1/Notch signaling is reduced due to the distance from the LAG-2 ligand expressed in the DTC (yellow), and cells enter meiotic prophase (red). The proteasome also degrades a core component(s) or positive regulator of GLP-1/Notch signaling, reducing the level of signaling further. Reduced GLP-1/Notch signaling allows GLD-1 to bind target mRNAs, preventing further production of proliferation proteins. The proteasome could interact with the GLD-1 pathway by degrading a negative regulator of GLD-1 activity (factor X) and/or by degrading proliferation proteins that were translated while cells were still in mitosis, but persist as cells enter meiotic prophase. In either situation, proliferation protein levels are reduced, which allows cells to enter meiotic prophase (red). Dashed lines represent reduced activity.
